MNXR142849: L oxoproline transport via diffusion extracellular

Reaction: 5-oxo-L-proline [side 1] = 5-oxo-L-proline [side 2]
Mass and charge balanced. Transport between compartments.
Compounds:
- 5-oxo-L-proline (MNXM722719; chebi:58402), C5H6NO3, charge -1, SMILES O=C1CC[C@@H](C(=O)[O-])N1

The same reaction in each source database:
- BiGG 5OXPROtex (L oxoproline transport via diffusion extracellular): 5-Oxoproline [periplasm] = 5-Oxoproline [extracellular]
- BiGG EX_5oxpro_e (Exchange of 5-oxoprolinate): 5-Oxoproline [model boundary] = 5-Oxoproline [extracellular]
- BiGG SK_5oxpro_c (EX 5oxpro e): 5-Oxoproline [model boundary] = 5-Oxoproline [cytosol]
